CEP76 (centrosomal protein 76kDa)
Signalling relations curated in SPIKE. Organism: Homo sapiens.

- Upstream: MYC activates (+) CEP76 by transcription regulation. MYC putative target genes [Zeller 2006, PMID 17093053]
- Interacts with: KIFBP (Y2H) [PMID 16189514, 17145710]; SALL2 (Y2H) [PMID 16189514, 17145710]; MAGEA11 (Y2H) [PMID 16189514, 17145710]; DCTD (Y2H) [PMID 16189514, 17145710]; CCNK (Y2H) [PMID 16189514, 17145710]; PAICS (Y2H) [PMID 16189514, 17145710]; COIL (Y2H) [PMID 16713569, 17145710]; GFAP (Y2H) [PMID 16189514, 17145710]